EC 3.6.1.29: bis(5'-adenosyl)-triphosphatase (BRENDA) (part 1 of 2)
Reaction: P1,P3-bis(5'-adenosyl) triphosphate + H2O = ADP + AMP
Class: Hydrolases > Acting on acid anhydrides > In phosphorus-containing anhydrides
Synonyms: Ap3A hydrolase, Ap3Aase, covalent adenylyl enzyme, Diadenosine 5',5'''-P1,P3-triphosphate hydrolase, diadenosine 5,5-P1,P3-triphosphatase, diadenosine triphosphatase, dinucleoside 5',5'''-P1,P3-triphosphate hydrolase, dinucleoside triphosphatase, dinucleoside-triphosphatase, dinucleosidetriphosphatase, Fhit, Fhit protein, FHIT protein/dinucleoside triphosphatase, fragile histidine triad, Fragile histidine triad protein, fragile HIT protein, HIT-45 protein, HIT45, tumour suppressor Fhit protein
KEGG pathways: Purine metabolism; Sulfur metabolism
MetaCyc pathways: UTP and CTP dephosphorylation II

Jakubowski, H.; Guranowski, A. Enzymes hydrolyzing ApppA and/or AppppA in higher plants. Purification and some properties of diadenosine triphosphatase, diadenosine tetraphosphatase, and phosphodiesterase from yellow lupin (Lupinus luteus) seeds (1983), J. Biol. Chem., 258, 9982-9989.
Organisms: Lupinus luteus
Natural substrates and products: P1-P3-bis(5'-adenosyl) triphosphate + H2O -> ADP + AMP
Substrates and products: adenosyl-cytosinyl triphosphate + H2O -> CDP + AMP; adenosyl-guanosine triphosphate + H2O -> GDP + AMP; adenosyl-ribose triphosphate + H2O -> AMP + ribose diphosphate
Metals and ions: Mg2+ (required for activity)
Inhibitors (-): Ca2+; Co2+; Mn2+; Ni2+; spermine; Zn2+
KM: 0.001 mM for P1-P3-bis(5'-adenosyl) triphosphate
Specific activity: 0.07 µmol/min/mg
Source tissue: seed
Molecular weight: 41000 Da
pH optimum: 5-8
pH range: 4.6-10

Luthje, J.; Ogilvie, A. Catabolism of Ap3A and Ap4A in human plasma. Purification and characterization of a glycoprotein complex with 5'-nucleotide phosphodiesterase activity (1985), Eur. J. Biochem., 149, 119-127.
Organisms: Homo sapiens
Natural substrates and products: P1-P3-bis(5'-adenosyl) triphosphate + H2O -> ADP + AMP
Substrates and products: Ap4A + H2O -> ?; ATP + 2 H2O -> AMP + 2 phosphate; diadenosine 5',5''-P1,P4-tetraphosphate + H2O -> AMP + ATP; NAD+ + H2O -> ?; thymidine 5'-monophosphate p-nitrophenylester + H2O -> ?; UTP + 2 H2O -> UMP + 2 phosphate
Metals and ions: Ca2+; Mg2+; Zn2+
Inhibitors (-): EDTA; Mn2+
KM: 0.0006 mM for Ap4A; 0.001 mM for P1-P3-bis(5'-adenosyl) triphosphate
Source tissue: plasma
Post-translational modification: glycoprotein (mannoside)
Subunits: polymer
Molecular weight: 230000 Da (gel filtration)
pH optimum: 8.5

Costas, M.J.; Cameselle, J.C.; Sillero, A. Mitochondrial location of rat liver dinucleoside triphosphatase (1986), J. Biol. Chem., 261, 2064-2067.
Organisms: Rattus norvegicus
Natural substrates and products: P1-P3-bis(5'-adenosyl) triphosphate + H2O -> ADP + AMP
Localisation: mitochondrion
Source tissue: liver

Gunther Sillero, M.A.; Villalba, R.; Moreno, A.; Quintanilla, M.; Lobaton, C.D.; Sillero, A. Dinucleosidetriphosphatase from rat liver (1977), Eur. J. Biochem., 76, 331-337.
Organisms: Rattus norvegicus
Natural substrates and products: P1-P3-bis(5'-adenosyl) triphosphate + H2O -> ADP + AMP
Substrates and products: P1-P3-bis(5'-guanosyl) triphosphate + H2O -> GDP + GMP; P1-P3-bis(5'-uracyl) triphosphate + H2O -> UDP + UMP
Metals and ions: Ca2+; Mg2+; Mn2+
Inhibitors (-): ADP (competitive inhibitor); AMP (competitive inhibitor); ATP (competitive inhibitor); Zn2+ (competitive inhibitor)
KM: 0.002 mM for P1-P3-bis(5'-guanosyl) triphosphate; 0.007 mM for P1-P3-bis(5'-adenosyl) triphosphate; 0.025 mM for P1-P3-bis(5'-uracyl) triphosphate
Specific activity: 15 µmol/min/mg
Source tissue: liver
Molecular weight: 29800 Da (gel filtration)
pH optimum: 7.5

Michels, W.; Schlimme, E. Catabolism of capped (3'-5')- and (2'-5')-adenylates in rat liver nuclei (1984), FEBS Lett., 166, 57-61.
Organisms: Rattus norvegicus
Natural substrates and products: P1-P3-bis(5'-adenosyl) triphosphate + H2O -> ADP + AMP
Substrates and products: adenosyl-guanosine triphosphate + H2O -> GDP + AMP
Localisation: nucleus
Source tissue: liver

Costas, M.J.; MOntero, J.M.; Cameselle, J.C.; Gunther Sillero, M.A.; Sillero, A. Dinucleosidetriphosphatase from rat brain (1984), Int. J. Biochem., 16, 757-762.
Organisms: Rattus norvegicus
Natural substrates and products: P1-P3-bis(5'-adenosyl) triphosphate + H2O -> ADP + AMP
Substrates and products: Dixanthosine triphosphate + H2O -> ?; P1-P3-bis(5'-guanosyl) triphosphate + H2O -> GDP + GMP
Metals and ions: Ca2+ (required for activity); Mg2+ (required for activity); Mn2+ (required for activity)
Inhibitors (-): Zn2+
KM: 0.014 mM for P1-P3-bis(5'-adenosyl) triphosphate; 0.04 mM for P1-P3-bis(5'-guanosyl) triphosphate
Specific activity: 3.182 µmol/min/mg
Source tissue: brain
Molecular weight: 34000 Da (gel filtration)
pH optimum: 7.5

Costas, M.J.; Cameselle, J.C.; Gunther Sillero, M.A.; Sillero, A. Occurence of nucleosidetriphosphatase in the cytosol and particulate fractions from rat liver (1985), Int. J. Biochem., 17, 903-909.
Organisms: Rattus norvegicus
Natural substrates and products: P1-P3-bis(5'-adenosyl) triphosphate + H2O -> ADP + AMP
Metals and ions: Ca2+; Mg2+; Mn2+
Inhibitors (-): Zn2+
KM: 0.012 mM for P1-P3-bis(5'-adenosyl) triphosphate
Specific activity: 0.057 µmol/min/mg
Localisation: cytosol
Source tissue: liver
Molecular weight: 36000 Da (gel filtration)

Montero, J.M.; Garcia-Ag·ndez, J.A.; Costas, M.J.; Cameselle, J.C.; Gunther Sillero, M.A.; Sillero, A. Hydrolytic activities on diadenosine 5',5'''-P1,P3-triphosphate in the 27000 x g supernatants and precipitates from rat brain, muscle, kidney and liver (1986), Cienc. Biol., 11, 1-6.
Organisms: Rattus norvegicus
Natural substrates and products: P1-P3-bis(5'-adenosyl) triphosphate + H2O -> ADP + AMP
Specific activity: 0.4 µmol/min/mg (skeletal muscle, 27000 x g supernatant); 1.8 µmol/min/mg (brain, 27000 x g supernatant); 4.8 µmol/min/mg (liver, 27000 x g precipitate); 13 µmol/min/mg (kidney, 27000 x g precipitate)
Source tissue: brain; kidney; liver; skeletal muscle
pH optimum: 7.5

Hurtado, C.; Ruiz, A.; Sillero, A.; Gunther Sillero, M.A. Specific magnesium-dependent diadenosine 5',5'''-P1,P3-triphosphate pyrophosphohydrolase in Escherichia coli (1987), J. Bacteriol., 169, 1718-1723.
Organisms: Escherichia coli
Natural substrates and products: P1-P3-bis(5'-adenosyl) triphosphate + H2O -> ADP + AMP
Metals and ions: Mg2+ (Mg2+-dependent)
KM: 0.012 mM for P1-P3-bis(5'-adenosyl) triphosphate
Specific activity: 127 µmol/min/mg
Subunits: monomer (alpha, 1 * 36000, SDS-PAGE)
Molecular weight: 36000 Da (gel filtration)
pH optimum: 8.2-8.5
pH range: 6.6-9.5

Barnes, L.D.; Garrison, P.N.; Siprashvili, Z.; Guranowski, A.; Robinson, A.K.; Ingram, S.W.; Croce, C.M.; Ohta, M.; Huebner, K. Fhit, a putative tumor supressor in humans, is a dinucleoside 5',5'''-P1,P3-triphosphate hydrolase (1996), Biochemistry, 35, 11529-11535.
Organisms: Homo sapiens
Natural substrates and products: P1-P3-bis(5'-adenosyl) triphosphate + H2O -> ADP + AMP
Substrates and products: Ap4A + H2O -> ?; Ap6A + H2O -> ?; diadenosine 5',5''-P1,P4-tetraphosphate + H2O -> AMP + ATP; diadenosine 5',5''-P1,P5-pentaphosphate + H2O -> AMP + adenosine 5'-tetraphosphate
Metals and ions: Co2+; Mg2+; Mn2+
Inhibitors (-): Zn2+
KM: 0.0013 mM for P1-P3-bis(5'-adenosyl) triphosphate; 0.0046 mM for Ap4A
Source tissue: breast; colon; esophagus; kidney; lung; stomach
Cloning: expression in COS1 cells; expression in Escherichia coli

Pawelczyk, T.; Kowara, R.; Golebiowski, F.; Matecki, A. Expression in Escherichia coli and simple purification of human Fhit protein (2000), Protein Expr. Purif., 18, 320-326.
Organisms: Homo sapiens
Protein: FHIT (P49789)
Natural substrates and products: P1-P3-bis(5'-adenosyl) triphosphate + H2O -> ADP + AMP
KM: 0.001 mM for P1-P3-bis(5'-adenosyl) triphosphate
Specific activity: 0.02 µmol/min/mg
Subunits: homodimer (alpha2, 2 * 20500, SDS-PAGE)
Molecular weight: 20500 Da (alpha2, 2 * 20500, SDS-PAGE)
Storage: -20°C, 50 mM HEPES-NaOH buffer, pH 7.0, 100 mM NaCl, 25% glycerol, at least 18 months; 4°C, 50 mM HEPES-NaOH buffer, pH 7.0, 100 mM NaCl, 3 weeks
Cloning: expression in Escherichia coli

Prescott, M.; Thorne, N.M.H.; Milne, A.D.; McLennan, A.G. Characterization of a bis(5'-nucleosidyl) triphosphate pyrophosphohydrolase from encysted embryos of the brine shrimp Artemia (1992), Int. J. Biochem., 24, 565-571.
Organisms: Artemia sp.
Protein: shrimp
Natural substrates and products: P1-P3-bis(5'-adenosyl) triphosphate + H2O -> ADP + AMP
Substrates and products: diadenosine 5',5''-P1,P4-tetraphosphate + H2O -> AMP + ATP; diadenosine 5',5''-P1,P5-pentaphosphate + H2O -> AMP + adenosine 5'-tetraphosphate; Gp4A + H2O -> ?; Gp5A + H2O -> ?; P1-P3-bis(5'-guanosyl) triphosphate + H2O -> GDP + GMP; P1-P3-bis(5'-uracyl) triphosphate + H2O -> UDP + UMP
Metals and ions: Ca2+; Mg2+; Mn2+
Inhibitors (-): Co2+; Ni2+; Zn2+
KM: 0.01 mM for P1-P3-bis(5'-guanosyl) triphosphate; 0.015 mM for P1-P3-bis(5'-adenosyl) triphosphate
Specific activity: 0.0075 µmol/min/mg
Molecular weight: 115000 Da (gel filtration)
pH optimum: 7
Temperature optimum: 30 °C
Temperature range: 25-45 °C
Purification: partially

Guranowski, A.; Starzynska, E.; Gzik, L.; Langston, S.P.; Brown, P.; Blackburn, G.M. Methylene and halomethylene analogues of diadenosine 5'5'''-P1,P3-triphosphate (ApppA) as substrates or inhibitors of ApppA-degrading enzymes (1995), Nucleosides Nucleotides, 14, 731-734.
Organisms: Lupinus luteus
Natural substrates and products: P1-P3-bis(5'-adenosyl) triphosphate + H2O -> ADP + AMP
Substrates and products: ApCF2ppA -> ?; ApCH2ppA -> ?; ApCHFppA -> ?
KM: 0.001 mM for P1-P3-bis(5'-adenosyl) triphosphate; 0.09 mM for ApCHFppA; 0.117 mM for ApCH2ppA; 0.212 mM for ApCF2ppA
Source tissue: seed

Pace, H.C.; Garrison, P.N.; Robinson, A.K.; Barnes, L.D.; Draganescu, A.; R๖sler, A.; Blackburn, G.M.; Siprashvilli, Z.; Croce, C.M.; Huebner, K.; Brenner, C. Genetic, biochemical and crystallographic characterization of Fith-substrate complexes as the active signalling form of Fith (1998), Proc. Natl. Acad. Sci. USA, 95, 5484-5489.
Organisms: Homo sapiens
Natural substrates and products: P1-P3-bis(5'-adenosyl) triphosphate + H2O -> ADP + AMP
KM: 0.0019 mM for P1-P3-bis(5'-adenosyl) triphosphate
Subunits: homodimer

Draganescu, A.; Hodawadekar, S.C.; Gee, K.R.; Brenner, C. Fith-nucleotide specificity probed with novel fluorescent and fluorogenic substrates (2000), J. Biol. Chem., 275, 4555-4560.
Organisms: Homo sapiens
Natural substrates and products: P1-P3-bis(5'-adenosyl) triphosphate + H2O -> ADP + AMP
Substrates and products: Ap4A + H2O -> ?; Ap5A + H2O -> ?; Appp-S-(4,4-difluoro-5,7-dimethyl-4-bora-3a,4a-diaza-s-indacine-3-yl) methylaminoacetyl + H2O -> AMP + diphospho-S-(4,4-difluoro-5,7-dimethyl-4-bora-3a,4a-diaza-s-indacine-3-yl) methylaminoacetyl; Appp-S-(7-diethylamino-4-methyl-3-(4-succinimidylphenyl)) coumarin + H2O -> AMP + diphospho-S-(7-diethylamino-4-methyl-3-(4-succinimidylphenyl)) coumarin; diadenosine 5',5''-P1,P4-tetraphosphate + H2O -> AMP + ATP; diadenosine 5',5''-P1,P5-pentaphosphate + H2O -> AMP + adenosine 5'-tetraphosphate; Gppp-S-(4,4-difluoro-5,7-dimethyl-4-bora-3a,4a-diaza-s-indacine-3-yl) methylaminoacetyl + H2O -> GMP + diphospho-S-(4,4-difluoro-5,7-dimethyl-4-bora-3a,4a-diaza-s-indacine-3-yl) methylaminoacetyl
KM: 0.0019 mM for P1-P3-bis(5'-adenosyl) triphosphate; 0.0026 mM for Ap4A; 0.013 mM for Ap5A

Brevet, A.; Chen, J.; Fromant, M.; Blanquet, S.; Plateau, P. Isolation and characterization of a dinucleoside triphosphatase from Saccharomyces cerevisiae (1991), J. Bacteriol., 173, 5275-5279.
Organisms: Saccharomyces cerevisiae
Natural substrates and products: P1-P3-bis(5'-adenosyl) triphosphate + H2O -> ADP + AMP
Substrates and products: 7-methylguanosine(5')triphospho(5')adenosine + H2O -> 7-methylguanosine(5')monophosphate + ADP + AMP + 7-methylguanosine(5')diphosphate; 7-methylguanosine(5')triphospho(5')guanosine + H2O -> 7-methylguanosine(5')monophosphate + GDP + 7-methylguanosine(5')diphosphate + GMP; adenosyl-cytosinyl triphosphate + H2O -> CDP + AMP; adenosyl-guanosine triphosphate + H2O -> GDP + AMP; Ap4C + H2O -> AMP + CTP; Ap4G + H2O -> AMP + GTP + ATP + GMP; Ap4U + H2O -> AMP + UTP; diadenosine 5',5''-P1,P4-tetraphosphate + H2O -> AMP + ATP; diadenosine 5',5''-P1,P5-pentaphosphate + H2O -> AMP + adenosine 5'-tetraphosphate; Gp3C + H2O -> GMP + CDP; Gp4G + H2O -> GMP + GTP; P1-P3-bis(5'-guanosyl) triphosphate + H2O -> GDP + GMP
Metals and ions: Ca2+; Cd2+; Co2+; Mg2+; Mn2+
Inhibitors (-): EDTA
KM: 0.0054 mM for P1-P3-bis(5'-adenosyl) triphosphate
Specific activity: 0.75 µmol/min/mg
Molecular weight: 55000 Da (gel filtration)

Rotllan, P.; Rodriguez-Ferrer, C.R.; Asensio, A.C.; Oaknin, S. Potent inhibition of specific diadenosine polyphosphate hydrolases by suramin (1998), FEBS Lett., 429, 143-146.
Organisms: Rattus norvegicus
Natural substrates and products: P1-P3-bis(5'-adenosyl) triphosphate + H2O -> ADP + AMP
Inhibitors (-): suramin (0.1 nM)
Source tissue: brain

Garcia-Ag·ndez, J.A.; Cameselle, J.C.; Costas, M.J.; Gunther Sillero, M.A.; Sillero, A. Particulate diadenosine 5',5'''-P1,P3-triphosphate hydrolases in rat brain: two specific dinucleoside triphosphatases and two phosphodiesterase I-like hydrolases (1991), Biochim. Biophys. Acta, 1073, 402-409.
Organisms: Rattus norvegicus
Natural substrates and products: P1-P3-bis(5'-adenosyl) triphosphate + H2O -> ADP + AMP
KM: 0.0015 mM for P1-P3-bis(5'-adenosyl) triphosphate (Ap3Aase-alpha and -c); 0.0035 mM for P1-P3-bis(5'-adenosyl) triphosphate (Ap3Aase-beta)
Specific activity: 290 µmol/min/mg (Ap3Aase-alpha); 300 µmol/min/mg (Ap3Aase-beta)
Source tissue: brain; liver
Molecular weight: 34000 Da (gel filtration)

Guranowski, A.; Starzynska, E.; Bojarska, E.; Stepinski, J.; Darzynkiewicz, E. Dinucleoside 5',5'''-P1,P3-triphosphate hydrolase from yellow lupin (Lupinus luteus) seeds: purification to homogeneity and hydrolysis of mRNA 5'-cap analogs (1996), Protein Expr. Purif., 8, 416-422.
Organisms: Lupinus luteus
Natural substrates and products: P1-P3-bis(5'-adenosyl) triphosphate + H2O -> ADP + AMP
Substrates and products: 7-benzylguanosine(5')triphospho(5')adenosine + H2O -> 7-benzylguanosine(5')monophosphate + 7-benzylguanosine(5')diphosphate; 7-ethylguanosine(5')triphospho(5')adenosine + H2O -> 7-ethylguanosine(5')monophosphate + 7-ethylguanosine(5')diphosphate; 7-methylguanosine(5')triphospho(5')7-methylguanosine + H2O -> 7-methylguanosine(5')monophosphate + 7-methylguanosine(5')diphosphate; 7-methylguanosine(5')triphospho(5')adenosine + H2O -> 7-methylguanosine(5')monophosphate + ADP + AMP + 7-methylguanosine(5')diphosphate; 7-methylguanosine(5')triphospho(5')cytosine + H2O -> 7-methylguanosine(5')monophosphate + CDP + CMP + 7-methylguanosine(5')diphosphate; 7-methylguanosine(5')triphospho(5')guanosine + H2O -> 7-methylguanosine(5')monophosphate + GDP + 7-methylguanosine(5')diphosphate + GMP; 7-methylguanosine(5')triphospho(5')uracil + H2O -> 7-methylguanosine(5')monophosphate + UDP + UMP + 7-methylguanosine(5')diphosphate; adenosyl-guanosine triphosphate + H2O -> GDP + AMP; P1-P3-bis(5'-guanosyl) triphosphate + H2O -> GDP + GMP; Up3G + H2O -> GMP + UDP
Subunits: monomer (alpha 1 * 41000, SDS-PAGE, Ap3A hydrolase I)
Molecular weight: 41000 Da (gel filtration, Ap3A hydrolase I)

Bernet, D.; Pinto, R.M.; Sillero, A.; Cameselle, J.C. Location of dinucleoside triphosphatase in the matrix space of rat liver mitochondria (1991), FEBS Lett., 283, 286-288.
Organisms: Rattus norvegicus
Natural substrates and products: P1-P3-bis(5'-adenosyl) triphosphate + H2O -> ADP + AMP
Localisation: mitochondrion (matrix)
Source tissue: liver

Huang, K.; Frey, P.A. Engineering human Fhit, a diadenosine triphosphate hydrolase, into an efficient dinucleoside polyphosphate synthase (2004), J. Am. Chem. Soc., 126, 9548-9549.
Organisms: Homo sapiens
Substrates and products: 2'-deoxyadenosine 5'-phosphoimidazolide + UDP -> imidazole + dA(5')p3(5')U (H96G mutant); adenosine 5'-phosphoimidazolide + ADP -> imidazole + A(5')p3(5')A (H96G mutant); adenosine 5'-phosphoimidazolide + ATP -> imidazole + A(5')p4(5')A (H96G mutant); adenosine 5'-phosphoimidazolide + CDP -> imidazole + A(5')p3(5')C (H96G mutant); adenosine 5'-phosphoimidazolide + GDP -> imidazole + A(5')p3(5')G (H96G mutant); adenosine 5'-phosphoimidazolide + TDP -> imidazole + A(5')p3(5')T (H96G mutant); adenosine 5'-phosphoimidazolide + UDP -> imidazole + A(5')p3(5')U (H96G mutant); adenosine 5'-phosphoimidazolide + UTP -> imidazole + A(5')p4(5')U (H96G mutant); cytosine 5'-phosphoimidazolide + UDP -> imidazole + C(5')p3(5')U (H96G mutant); P1-P3-bis(5'-adenosyl) triphosphate + H2O -> ADP + AMP (hydrolysis of Ap3A); thymidine 5'-phosphoimidazolide + UDP -> imidazole + T(5')p3(5')U (H96G mutant)
Metals and ions: Mg2+ (required for the synthesis of dinucleoside tri- and tetraphosphates by H96G mutant)
KM: 20 mM for UDP (pH 7, synthesis of Ap3U by H96G mutant)
Variants: H96G (mutant Fhit can not hydrolyse phosphoanhydrides, but can synthetise dinucleoside tri- and tetraphosphates)
Names used: Fhit; Fragile histidine triad protein

Di Meo, G.P.; Perucatti, A.; Uboldi, C.; Roperto, S.; Incarnato, D.; Roperto, F.; Williams, J.; Eggen, A.; Ferretti, L.; Iannuzzi, L. Comparative mapping of the fragile histidine triad (FHIT) gene in cattle, river buffalo, sheep and goat by FISH and assignment to BTA22 by RH-mapping: A comparison with HSA3 (2005), Anim. Genet., 36, 363-365.
Organisms: Bos taurus
Protein: FHIT (Q4KTA6) (gene FHIT fragment; gene FHIT)
Cloning: gene FHIT, DNA sequence determination and analysis, comparative mapping study, the gene locates to BTA22q24prox
Names used: Ap3A hydrolase; Fhit; fragile histidine triad

Huang, K.; Arabshahi, A.; Wei, Y.; Frey, P.A. The mechanism of action of the fragile histidine triad, Fhit: isolation of a covalent adenylyl enzyme and chemical rescue of H96G-Fhit (2004), Biochemistry, 43, 7637-7642.
Organisms: Homo sapiens
Reaction and mechanism: P1,P3-bis(5'-adenosyl) triphosphate + H2O = ADP + AMP (two-step reaction mechanism via a fragile histidine triad Fhit-AMP intermediate and release of MgADP-, kinetic of the reaction steps, overview)
Natural substrates and products: P1-5'-O-adenosine-P3-5'-O-adenosine triphosphate + H2O <=> AMP + ADP
Substrates and products: adenosine-5'-phospho-N-methylimidazolide + H2O -> ?; adenosine-5'-phosphoimidazolide + H2O -> ?
Metals and ions: Mg2+ (dependent on, formation of an MgADP- intermediate during catalytic reaction)
KM: 0.0029 mM for P1-5'-O-adenosine-P3-5'-O-adenosine triphosphate (wild-type enzyme, pH 7.3); 0.0053 mM for adenosine-5'-phospho-N-methylimidazolide (wild-type enzyme, pH 6.6); 0.0062 mM for adenosine-5'-phosphoimidazolide (wild-type enzyme, pH 5.8); 0.026 mM for adenosine-5'-phosphoimidazolide (mutant H96G, pH 5.8); 0.026 mM for P1-5'-O-adenosine-P3-5'-O-adenosine triphosphate (mutant H96G, pH 8.9); 0.18 mM for adenosine-5'-phospho-N-methylimidazolide (mutant H96G, pH 6.6)
kcat: 0.0014 s-1 for P1-5'-O-adenosine-P3-5'-O-adenosine triphosphate (mutant H96G, pH 8.9); 0.62 s-1 for adenosine-5'-phospho-N-methylimidazolide (mutant H96G, pH 6.6); 0.91 s-1 for adenosine-5'-phosphoimidazolide (mutant H96G, pH 5.8); 3.5 s-1 for P1-5'-O-adenosine-P3-5'-O-adenosine triphosphate (wild-type enzyme, pH 7.3); 4.2 s-1 for adenosine-5'-phospho-N-methylimidazolide (wild-type enzyme, pH 6.6); 4.4 s-1 for adenosine-5'-phosphoimidazolide (wild-type enzyme, pH 5.8)
Variants: H96G (site-directed mutagenesis in the fragile histidine triad, leads to reduced activity and reduced hydrolysis of reaction intermediates)
pH optimum: 5.8 (optimal pH for hydrolysis of adenosine-5'-phosphoimidazolide); 6.6 (optimal pH for hydrolysis of adenosine-5'-phospho-N-methylimidazolide); 7.3 (optimal pH for hydrolysis of P1-5'-O-adenosine-P3-5'-O-adenosine triphosphate)
Names used: covalent adenylyl enzyme; Fhit; fragile histidine triad

Garrison, P.N.; Robinson, A.K.; Pekarsky, Y.; Croce, C.M.; Barnes, L.D. Phosphorylation of the human Fhit tumor suppressor on tyrosine 114 in Escherichia coli and unexpected steady state kinetics of the phosphorylated forms (2005), Biochemistry, 44, 6286-6292.
Organisms: Homo sapiens
Protein: FHIT (P49789)
Reaction and mechanism: P1,P3-bis(5'-adenosyl) triphosphate + H2O = ADP + AMP (the dimeric enzyme contains a catalytic histidine triad with H96 forming a covalent intermediate at the alpha-phosphate of P1,P3-bis(5'-adenosyl)triphosphate, S128, H96 and H98 are essential for the reaction, structure overview)
Natural substrates and products: P1,P3-bis(5'-adenosyl)triphosphate + H2O -> ADP + AMP
Metals and ions: Mg2+ (dependent on); Mn2+ (activates)
KM: steady state kinetics of the phosphorylated enzyme form; 0.00066 mM for P1,P3-bis(5'-adenosyl)triphosphate (diphosphorylated recombinant enzyme, pH 6.8, 37°C); 0.00067 mM for P1,P3-bis(5'-adenosyl)triphosphate (monophosphorylated recombinant enzyme, pH 6.8, 37°C); 0.0016 mM for P1,P3-bis(5'-adenosyl)triphosphate (nonphosphorylated recombinant enzyme, pH 6.8, 37°C)
kcat: 0.02 s-1 for P1,P3-bis(5'-adenosyl)triphosphate (diphosphorylated recombinant enzyme, pH 6.8, 37°C); 0.38 s-1 for P1,P3-bis(5'-adenosyl)triphosphate (monophosphorylated recombinant enzyme, pH 6.8, 37°C); 2.74 s-1 for P1,P3-bis(5'-adenosyl)triphosphate (nonphosphorylated recombinant enzyme, pH 6.8, 37°C); 3-6 s-1 for P1,P3-bis(5'-adenosyl)triphosphate (nonphosphorylated recombinant enzyme, pH 6.8, 37°C)
Post-translational modification: phosphoprotein (Fhit is phosphorylated in vivo, and is phosphorylated in vitro by Src kinase)
Subunits: dimer
pH optimum: 6.8 (assay at)
Temperature optimum: 37 °C (assay at)
Cloning: co-expression of Fhit with the elk tyrosine kinase in Escherichia coli strain TBK1, expression of nonphosphorylized enzyme in Escherichia coli strain SG100
Purification: co-expression of Fhit with the elk tyrosine kinase in Escherichia coli strain TBK1 by ion exchange chromatography, gel filtration, and another step of ion exchange chromatography
Names used: Fhit; fragile histidine triad

Asensio, A.C.; Rodriguez-Ferrer, C.R.; Oaknin, S.; Rotllan, P. Biochemical and immunochemical characterisation of human diadenosine triphosphatase provides evidence for its identification with the tumour suppressor Fhit protein (2006), Biochimie, 88, 461-471.
Organisms: Homo sapiens, Rattus norvegicus
Protein: Sprague-Dawley rats [Rattus norvegicus]
Natural substrates and products: P1,P3-bis(5'-adenosyl)triphosphate + H2O -> ADP + AMP [Homo sapiens, Rattus norvegicus]
Metals and ions: Ca2+ (maximal activation at 0.5-1.0 mM) [Homo sapiens]; Mg2+ (dependent on, maximal activation at 0.5-1.0 mM) [Homo sapiens]; Mn2+ (maximal activation at 0.5-1.0 mM) [Homo sapiens]
Inhibitors (-): diethyl dicarbonate (inactivation) [Homo sapiens]; suramin (strong, competitive inhibition, IC50: 0.002 mM) [Homo sapiens]; Zn2+ (IC50: 0.02 mM) [Homo sapiens]
Ki: 0.000022 mM for suramin (pH 7.0, 37°C) [Homo sapiens]
IC50: 0.002 mM for suramin (strong, competitive inhibition, IC50: 0.002 mM) [Homo sapiens]; 0.02 mM for Zn2+ (IC50: 0.02 mM) [Homo sapiens]
KM: 0.0014 mM for P1,P3-bis(5'-adenosyl)triphosphate (pH 7.0, 37°C) [Homo sapiens]
Specific activity: 1.34 µmol/min/mg (purified native enzyme from leukocytes) [Homo sapiens]
Localisation: cytosol [Rattus norvegicus]
Source tissue: blood platelet [Homo sapiens]; brain [Rattus norvegicus]; leukocyte [Homo sapiens]
Subunits: dimer (2 * 17000) [Homo sapiens]
Molecular weight: 17000 Da (2 * 17000) [Homo sapiens]
pH optimum: 7-7.2 [Homo sapiens]
Temperature optimum: 37 °C (assay at) [Homo sapiens]
Purification: native enzyme from blood platelets and leukocytes, 19000fold, by anion exchange chromatography and N6-5'-AMP affinity chromatography to homogeneity [Homo sapiens]; native enzyme from brain cytosolic fraction by ammonium sulfate fractionation, anion exchange chromatography, gel filtration, and N6-5'-AMP affinity chromatography to homogeneity [Rattus norvegicus]
Names used: diadenosine triphosphatase [Homo sapiens, Rattus norvegicus]; tumour suppressor Fhit protein [Homo sapiens]

Nakagawa, Y.; Akao, Y. Fhit protein inhibits cell growth by attenuating the signaling mediated by nuclear factor-kappaB in colon cancer cell lines (2006), Exp. Cell Res., 312, 2433-2442.
Organisms: Homo sapiens
Natural substrates and products: Fhit protein inhibits cell growth by attenuating the signaling mediated by nuclear factor-kappaB in colon cancer cell lines; P1,P3-bis(5'-adenosyl)triphosphate + H2O -> ADP + AMP
Source tissue: Colo-201 cell (colonic cancer cell line); colonic cancer cell (colonic cancer cell line); DLD-1 cell (colonic cancer cell line); lymphocyte (peripheral); FHIT expression analysis of wild-type and mutant enzyme in colonic cancer cell lines, overview; SW-480 cell (colonic cancer cell line)
Cloning: FHIT expression analysis of wild-type and mutant enzyme in colon cancer cell lines, overview
Names used: Fhit; fragile histidine triad

Zhao, P.; Hou, N.; Lu, Y. Fhit protein is preferentially expressed in the nucleus of monocyte-derived cells and its possible biological significance (2006), Histol. Histopathol., 21, 915-923.
Organisms: Homo sapiens
Protein: chinese cancer patients
Natural substrates and products: Fhit is a tumor suppressor protein
Localisation: nucleus
Source tissue: bladder; breast; cervix; esophagus; kidney; liver; lung; lung cancer cell; detailed FHIT expression analysis in human tissues, the expression is reduced about 30-100% in cancer cells compared to healthy cells in diverse tissue types, no expression in lymphoma cells, overview; ovary; pancreas; stomach
Cloning: gene fhit maps to chromosome 3q14.2, expression analysis in human tissues, overview
Names used: Fhit; fragile histidine triad

Oezkara, S.K.; Corakci, A. FHIT expression in neoplastic, hyperplastic, and normal endometrium (2005), Int. J. Gynecol. Cancer, 15, 1081-1088.
Organisms: Homo sapiens
Localisation: cytoplasm; nucleus
Source tissue: endometrium (FHIT expression level and distribution in neoplastic, hyperplastic, and healthy endometrium, overview); glandular epithelium (of secretory endometrium); interstitial cell (of secretory endometrium)
Names used: Fhit; fragile histidine triad

Guranowski, A.; Wojdyla, A.M.; Pietrowska-Borek, M.; Bieganowski, P.; Khurs, E.N.; Cliff, M.J.; Blackburn, G.M.; Blaziak, D.; Stec, W.J. Fhit proteins can also recognize substrates other than dinucleoside polyphosphates (2008), FEBS Lett., 582, 3152-3158.
Organisms: Arabidopsis thaliana, Homo sapiens
Protein: FHIT (Q9LVM4) (gene FHIT) [Arabidopsis thaliana]; gene FHIT [Homo sapiens]
Natural substrates and products: adenosine 5'-phosphoramidate + H2O -> AMP + NH3 [Homo sapiens]; adenosine 5'-phosphoramidate + H2O -> AMP + NH3 (no requirement for Mg2+) [Arabidopsis thaliana]; adenosine 5'-phosphosulfate + H2O -> AMP + sulfate (no requirement for Mg2+, reaction of EC 3.6.2.1, adenylylsulfatase) [Arabidopsis thaliana]; adenosine 5'-phosphosulfate + H2O -> AMP + sulfate (reaction of EC 3.6.2.1, adenylylsulfatase) [Homo sapiens]; adenylylfluoride + H2O -> AMP + fluoride [Arabidopsis thaliana]; gamma-fluoro-ATP + H2O -> AMP + fluorodiphosphoric acid [Arabidopsis thaliana]; Fhit proteins, in addition to their function as dinucleoside triphosphate hydrolases, act similarly to adenylylsulfatases and nucleoside phosphoramidases, liberating nucleoside 5'-monophosphates from such natural metabolites as adenosine 5'-phosphosulfate and adenosine 5'-phosphoramidate. Moreover, Fhits recognize synthetic nucleotides, such as adenosine 5'-O-phosphorofluoridate and adenosine 5'-O-(gamma-fluorotriphosphate), and release AMP from them, the enzyme is involved in controlling the cellular level of NpnN0', overview [Arabidopsis thaliana]; Fhit proteins, in addition to their function as dinucleoside triphosphate hydrolases, act similarly to adenylylsulfatases and nucleoside phosphoramidases, liberating nucleoside 5'-monophosphates from such natural metabolites as adenosine 5'-phosphosulfate and adenosine 5'-phosphoramidate. Moreover, Fhits recognize synthetic nucleotides, such as adenosine 50-O-phosphorofluoridate and adenosine 5'-O-(gamma-fluorotriphosphate), and release AMP from them, the enzyme is involved in controlling the cellular level of NpnN0', overview [Homo sapiens]; P1,P3-bis(5'-adenosyl) triphosphate + H2O -> ADP + AMP [Homo sapiens]; P1,P3-bis(5'-adenosyl) triphosphate + H2O -> ADP + AMP (requirement for Mg2+) [Arabidopsis thaliana]; P1-bis(5'-adenosyl) monophosphate + H2O -> ? (requirement for Mg2+) [Arabidopsis thaliana]
Substrates and products: adenosine 5'-phosphoramidate + H2O -> AMP + NH3 (preferred substrate) [Homo sapiens, Arabidopsis thaliana]; adenosine 5'-phosphosulfate + H2O -> AMP + sulfate (reaction of EC 3.6.2.1, adenylylsulfatase) [Arabidopsis thaliana]; inosine 5'-phosphoramidate + H2O -> IMP + NH3 [Homo sapiens, Arabidopsis thaliana]; the dinucleoside triphosphatase preferentially hydrolyzes NpppN' to an NMP and N'DP [Homo sapiens, Arabidopsis thaliana]; P1,P3-bis(5'-adenosyl) triphosphate + H2O -> ADP + AMP [Arabidopsis thaliana]; P1-bis(5'-adenosyl) monophosphate + H2O -> ? [Arabidopsis thaliana]
Metals and ions: Mg2+ [Arabidopsis thaliana]; no requirement for Mg2+ [Homo sapiens]
Inhibitors (-): adenosine 5'-O-(gamma-fluoromonophosphate) [Arabidopsis thaliana]; adenosine 5'-O-(gamma-fluorotriphosphate) [Arabidopsis thaliana]; adenosine 5'-phosphosulfate (substrate inhibition) [Arabidopsis thaliana, Homo sapiens]; ADP [Arabidopsis thaliana]; AMP (product inhibition) [Arabidopsis thaliana, Homo sapiens]; ATP [Arabidopsis thaliana]; poor inhibition by fluoroadenylates, ATP, and ADP [Homo sapiens]; P1,P3-bis(5'-adenosyl) triphosphate (substrate inhibition) [Arabidopsis thaliana, Homo sapiens]
Ki: 0.0021 mM for P1,P3-bis(5'-adenosyl) triphosphate (pH 6.8, 30°C, in presence of Mg2+) [Arabidopsis thaliana]; 0.0071 mM for adenosine 5'-phosphosulfate (pH 6.8, 30°C) [Arabidopsis thaliana]; 0.0136 mM for adenosine 5'-phosphosulfate (pH 6.8, 30°C) [Homo sapiens]; 0.018 mM for adenosine 5'-O-(gamma-fluoromonophosphate) (pH 6.8, 30°C) [Arabidopsis thaliana]; 0.018 mM for P1,P3-bis(5'-adenosyl) triphosphate (pH 6.8, 30°C, in presence of Mg2+) [Homo sapiens]; 0.11 mM for AMP (pH 6.8, 30°C) [Homo sapiens]; 0.113 mM for AMP (pH 6.8, 30°C) [Arabidopsis thaliana]; 0.14 mM for ADP (pH 6.8, 30°C) [Arabidopsis thaliana]; 0.145 mM for ATP (pH 6.8, 30°C) [Arabidopsis thaliana]; 0.235 mM for adenosine 5'-O-(gamma-fluoromonophosphate) (pH 6.8, 30°C, in presence of Mg2+) [Arabidopsis thaliana]
KM: 0.003 mM for adenosine 5'-phosphoramidate (pH 6.8, 30°C) [Homo sapiens]; 0.003 mM for 5'-O-[amino(hydroxy)phosphoryl]adenosine (pH 6.8, 30°C) [Arabidopsis thaliana]
kcat: 1.26 s-1 for adenosine 5'-phosphoramidate (pH 6.8, 30°C) [Homo sapiens]; 1.26 s-1 for 5'-O-[amino(hydroxy)phosphoryl]adenosine (pH 6.8, 30°C) [Arabidopsis thaliana]
Specific activity: relative velocities of hydrolysis with different substrates, overview [Homo sapiens, Arabidopsis thaliana]
pH optimum: 6.8 (assay at) [Homo sapiens, Arabidopsis thaliana]
Temperature optimum: 30 °C (assay at) [Homo sapiens, Arabidopsis thaliana]
Cloning: gene At5g58240, DNA and amino acid sequence determination and analysis [Arabidopsis thaliana]
Names used: dinucleoside triphosphatase [Homo sapiens, Arabidopsis thaliana]; Fhit protein [Homo sapiens, Arabidopsis thaliana]